L-asparagine biosynthesis in Ligilactobacillus salivarius (strain UCC118) (Lactobacillus salivarius)

Class: Amino-acid biosynthesis

Sub-pathway: L-asparagine from L-aspartate (ammonia route)
Step 1 of 1: Aspartate--ammonia ligase, gene asnA (LSL_1033), UniProt Q1WTD6, EC 6.3.1.1
  L-aspartate + NH4(+) + ATP = L-asparagine + AMP + diphosphate + H(+) [RHEA:11372]
  Location: Cytoplasm
  Evidence for the pathway: by sequence model
